HrcA regulon
Trichodesmium erythraeum IMS101, RegPrecise 3

Biological process: Heat shock response
Effector: Heat shock
Regulator family: HrcA
Regulator locus tag: Tery_0712
Regulog: HrcA - Cyanobacteria
Regulator type: Transcription factor
Regulation mode: repressor
Size: 4 genes in 3 operons
Method: comparative genomics reconstruction; positions are relative to the first gene's start codon

Regulated operons:
- groEL2. Site: CTAGCACTC-(9)-GAGTGCTAA at -58 (score 9.7). Genes: groEL2 (Tery_0270): Heat shock protein 60 family chaperone GroEL.
- SYNPCC7002_A0107. Site: TTAGCACTC-(9)-GACTGCTAA at -281 (score 9.4). Genes: SYNPCC7002_A0107 (Tery_2626): Conserved hypothetical protein.
- groES-groEL. Site: TTAGCACTC-(9)-GAGTGCTAA at -104 (score 10.2). Genes: groES (Tery_4326): Heat shock protein 60 family co-chaperone GroES; groEL (Tery_4327): Heat shock protein 60 family chaperone GroEL.
